Organism: Homo sapiens

Regulation collected from pathway and interaction resources:
- MYC (Myc proto-oncogene protein) activates [this gene product] [SPIKE; PMID 17093053]
- FOXP3 (Forkhead box protein P3) regulates transcription of [this gene product] [HTRIdb; PMID 20554955]

Intercellular roles and location: intracellular, transmembrane

Target: IMMP2L
Identifier: Q96T52
Protein name: Mitochondrial inner membrane protease subunit 2